4-bromo-2,3-dihydroxydiphenyl ether (cpd35549) in ModelSEED biochemistry

formula C12H9BrO3, charge 0, mass 281.105; SMILES Oc1cc(Br)cc(Oc2ccccc2)c1O; InChIKey CTWLVOPUPRDPKF-UHFFFAOYSA-N

MetaCyc CPD-18746

Formed in:
- NAD + 4-bromo-2,3-dihydrodiol-diphenyl ether <=> NADH + H+ + 4-bromo-2,3-dihydroxydiphenyl ether (rxn46467)
Consumed in:
- O2 + 4-bromo-2,3-dihydroxydiphenyl ether => H+ + (2Z,4E)-2-hydroxy-6-oxo-(4-bromophenoxy)-hexa-2,4-dienoate (rxn42954)